# RISC-loading complex subunit TARBP2
KEGG ortholog K18420
Symbol: TARBP2

[Functional classification]
- KEGG Orthology (KO) > Brite Hierarchies > Protein families: genetic information processing > Chromosome and associated proteins
- Chromosome and associated proteins > Eukaryotic type > Gene silencing > microRNA pathway > RISC loading complex

[Genes in model organisms]
- Homo sapiens (human): TARBP2
- Mus musculus (house mouse): Tarbp2
- Drosophila melanogaster (fruit fly): loqs
- Rattus norvegicus (rat): Tarbp2
- Danio rerio (zebrafish): tarbp2

[References]
- MacRae IJ et al. In vitro reconstitution of the human RISC-loading complex. Proc Natl Acad Sci U S A 105:512-7 (2008) PMID:18178619
